MNXR154618: Efflux of AM1c9-cyclosporine into bile

Reaction: H(+) [side 1] + ADP [side 1] + AM1c9 (cyclosporine) [side 2] + phosphate [side 1] = ATP [side 1] + AM1c9 (cyclosporine) [side 1] + H2O [side 1]
Mass and charge balanced. Transport between compartments.
Compounds:
- H(+) (MNXM1; mnx:PROTON), H, charge 1, SMILES [H+]
- ADP (MNXM40333; chebi:456216), C10H12N5O10P2, charge -3, SMILES NC1=NC=NC2=C1N=CN2[C@@H]1O[C@H](COP(=O)([O-])OP(=O)([O-])[O-])[C@@H](O)[C@H]1O
- AM1c9 (cyclosporine) (MNXM744610; biggM:am1c9cs), C62H111N11O14, charge 0, SMILES CCC1NC(=O)C(C2OC(CCO)CC2C)N(C)C(=O)C(C(C)C)N(C)C(=O)C(CC(C)C)N(C)C(=O)C(CC(C)CO)N(C)C(=O)C(C)NC(=O)C(C)NC(=O)C(CC(C)C)N(C)C(=O)C(C(C)C)NC(=O)C(CC(C)C)N(C)C(=O)CN(C)C1=O
- phosphate (MNXM9; chebi:43474), HO4P, charge -2, SMILES [H]OP(=O)([O-])[O-]
- ATP (MNXM3; chebi:30616), C10H12N5O13P3, charge -4, SMILES NC1=NC=NC2=C1N=CN2[C@@H]1O[C@H](COP(=O)([O-])OP(=O)([O-])OP(=O)([O-])[O-])[C@@H](O)[C@H]1O
- H2O (WATER; mnx:WATER), H2O, charge 0, SMILES [H]O[H]

The same reaction in each source database:
- BiGG AM1C9CSteb (Efflux of AM1c9-cyclosporine into bile): ADP C10H12N5O10P2 [cytosol] + H+ [cytosol] + Phosphate [cytosol] + AM1c9 (cyclosporine) [extracellular] = ATP C10H12N5O13P3 [cytosol] + H2O H2O [cytosol] + AM1c9 (cyclosporine) [cytosol]
